Automatic matches of the figure's words to Homo sapiens gene names (unchecked): MECP2, RARA, TP53, SFN, HTT, SNAP25, MYC, VRK1, SDHA

Caption: Top Networks Associated With MK-801 Treatment Identified by Ingenuity Pathway Analysis. Protein symbols with red were upregulated while green were downregulated. Hub proteins not significantly altered in this study are shown as clear. (A) The merged network of 2 top networks associated with 7-day MK-801 treatment. (B) The top network associated with 21-day MK-801 treatment.
Paper: NMDA Receptor Hypofunction Induces Dysfunctions of Energy Metabolism And Semaphorin Signaling in Rats: A Synaptic Proteome Study. Kejun Zhou, et al. Schizophr Bull. 2012 May;38(3):579-591. PMC3329985, F4
Pathway figure: Top Networks Associated With MK-801 Treatment Identified by Ingenuity Pathway Analysis
